A KEGG ortholog group

[Reactions catalysed]
Sphingomyelin + H2O <=> N-Acylsphingosine + Choline phosphate (R02541)

[Pathways]
Sphingolipid metabolism (map00600)
Metabolic pathways (map01100)

[Functional classification]
Enzymes > 3. Hydrolases > 3.1  Acting on ester bonds > 3.1.4  Phosphoric-diester hydrolases > 3.1.4.12  sphingomyelin phosphodiesterase

This ortholog is ectonucleotide pyrophosphatase/phosphodiesterase family member 7.
KEGG ortholog K12354
Symbol: ENPP7
EC: 3.1.4.12

[Genes in model organisms]
Homo sapiens (human): ENPP7
Mus musculus (house mouse): Enpp7
Rattus norvegicus (rat): Enpp7
Danio rerio (zebrafish): enpp7.1, enpp7.2, zgc:153896

[Cross-references]
GO: 0004767

[References]
Duan RD et al. Identification of human intestinal alkaline sphingomyelinase as a novel ecto-enzyme related to the nucleotide phosphodiesterase family. J Biol Chem 278:38528-36 (2003) doi:10.1074/jbc.M305437200
Duan RD et al. Purification, localization, and expression of human intestinal alkaline sphingomyelinase. J Lipid Res 44:1241-50 (2003) doi:10.1194/jlr.M300037-JLR200
